Caption: Agonism on cannabinoid receptor 1 (CB1r) by 2-arachidonoylglycerol (2-AG), N-arachidonoylethanolamine (AEA), docosahexaenoyl ethanolamide (DHEA) and eicosapentaenoyl ethanolamide (EPEA) is able to desensitize transient receptor potential cation channel subfamily V member 1 (TRPV1) (yellow arrow) and, via the epidermal growth factor receptor (EGFR)/MAPK, to promote human corneal epithelial cells (HCEC) migration and proliferation (violet pathway). The activation of transient receptor potential vanilloid-1 (TRPV1) elicit TAK1-JNK1 signaling cascade, which in turn is responsible for the promotion of tissue immune infiltration, fibrosis and neovascularization (blue pathway).
Paper: CannabinEYEds: The Endocannabinoid System as a Regulator of the Ocular Surface Nociception, Inflammatory Response, Neovascularization and Wound Healing. Francesco Aiello, et al. J Clin Med. 2020 Dec;9(12):4036. PMC7764860, F1
Pathway figure: CannabinEYEds: The Endocannabinoid System as a Regulator of the Ocular Surface Nociception, Inflammatory Response, Neovascularization and Wound Healing
